Dihydropyrimidine dehydrogenase [NADP+] (gene DPYD, UniProt Q28007, BMDBP00689)

Organism: Bos taurus
Type: enzyme
EC: 1.3.1.2
General function: Amino acid transport and metabolism
Specific function: Involved in pyrimidine base degradation. Catalyzes the reduction of uracil and thymine.

Associated metabolites
Dihydrouracil; NADP; NADPH; Uracil; Iron; NAD; FAD

Pathways
Amino-acid biosynthesis; Beta-alanine biosynthesis